Curated chemical-gene interactions, Comparative Toxicogenomics Database
Organism: Cavia porcellus

Interactions in context:
- [Tetrachlorodibenzodioxin results in increased activity of AHR protein] which results in decreased uptake of the compound (PMID 9176739)

Compound: Dehydroascorbic Acid (MeSH D003683)
